p-Aminophenylalanine (cpd08824) in ModelSEED biochemistry

formula C9H12N2O2, charge 0, mass 180.0; SMILES Nc1ccc(C[C@H]([NH3+])C(=O)[O-])cc1; InChIKey CMUHFUGDYMFHEI-QMMMGPOBSA-N

Synonyms: (2S)-3-(4-aminophenyl)-2-azaniumylpropanoate; 4-Aminophenylalanine; 4-amino-DL-phenylalanine; 4-amino-L-phenylalanine; 4-aminophenylalanine; PAPA; para-amino-L-phenylalanine

KEGG C12033; MetaCyc CPD-13483; ChEBI 143072

Consumed in:
- 2-Oxoglutarate + p-Aminophenylalanine <=> L-Glutamate + 3-(4-aminophenyl)pyruvate (rxn54657)
- ATP + p-Aminophenylalanine + holo-[peptidyl-carrier protein] <=> PPi + AMP + 4-amino-L-phenylalanyl-[peptidyl-carrier protein] (rxn54661)
- S-Adenosyl-L-methionine + p-Aminophenylalanine <=> S-Adenosyl-homocysteine + H+ + 4-methylamino-L-phenylalanine (rxn56434)
- ATP + p-Aminophenylalanine + a holo-[CmlP-peptidyl-carrier protein] <=> PPi + AMP + O-(S-4-amino-L-phenylalanylpantetheine-4'-phosphoryl)serine residue (rxn58059)